EC 1.1.1.436: lactate dehydrogenase (NAD(+),ferredoxin)

Reaction catalysed:
- lactate + 2 reduced [2Fe-2S]-[ferredoxin] + 2 NAD(+) = 2 oxidized [2Fe-2S]-[ferredoxin] + pyruvate + 2 NADH
Other names: electron bifurcating LDH/Etf complex
Comments:
- The enzyme, isolated from the bacterium Acetobacterium woodii, uses flavin-based electron confurcation to drive endergonic lactate oxidation with NAD(+) as oxidant at the expense of simultaneous exergonic electron flow from reduced ferredoxin to NAD(+).
- Formerly EC 1.3.1.110.
Class: Oxidoreductases (EC 1.-.-.-) > Acting on the CH-OH group of donors (EC 1.1.-.-) > With NAD(+) or NADP(+) as acceptor (EC 1.1.1.-)
Rhea reactions: lactate + 2 reduced [2Fe-2S]-[ferredoxin] + 2 NAD(+) = 2 oxidized [2Fe-2S]-[ferredoxin] + pyruvate + 2 NADH (RHEA:46964)
Cofactors recorded on its proteins: FAD (3), AMP (1), [4Fe-4S] cluster (1)

Swiss-Prot proteins (3 in 1 organisms):
- Acetobacterium woodii (strain ATCC 29683 / DSM 1030 / JCM 2381 / KCTC 1655 / WB1): lctB (H6LBB0), lctC (H6LBB1), lctD (H6LBS1)
